# High-throughput cluster 164
Organism: Saccharomyces cerevisiae S288C
Source: YHTP2008, clusters from affinity purification and mass spectrometry

Subunits:
- TLG1
- TLG2
- VPS45

Related known complex: t-SNAREs